Engineered gene circuits
Engineering Gene Circuits for Mammalian Cell–Based Applications. Simon Ausländer, et al. Cold Spring Harb Perspect Biol. 2016 Jul;8(7):a023895. PMC4930925, Figure 3

Engineered gene circuits. (A) The three ligand-responsive, transcriptional gene-control systems based on the transcriptional regulators TetR, ET1, and VanA4 are combined with two posttranscriptional gene switches that use C/D RNA motif-L7Ae protein and N-peptide-responsive ribozyme-N-peptide interactions to assemble a three-input AND gate. Mammalian cells engineered with this gene circuit can be programmed with the three ligands erythromycin (Ery), doxycycline (Dox), and vanilic acid (Van) to control output gene expression as shown in the truth table. (B) Design of a two-input AND gate that can be controlled by the two gaseous molecules carbon dioxide (CO2) and acetaldehyde (AA). Activation of the G protein–coupled receptor (GPCR) TDAG8 by low pH triggers a signaling pathway that leads to the expression of AlcR, which binds to its cognate promoter exclusively in the presence of AA, thus producing the output protein GFP. (C) Transcriptional activators (rtTA and PIT2) and repressors (LacI), in addition to the recombinase iCre, are connected to build a gene circuit using bow-tie architecture. Two miRNA inputs (miR21 and miR141/146) manipulate the gene circuit to express the two output proteins in the exclusive presence of miR21.
